SLC18A1: innate immunity interactions
Curated in InnateDB. Organism: Homo sapiens.

SLC18A1 interacts with EGR1 (physical association; SLC18A1 dna). chromatin immunoprecipitation assay, prostate cancer cell line, PMID 19032775